PPI network analysis and identification of central targets of ginseng against AML-associated cells
Integrated multi-target pharmacology of ginseng in acute myeloid leukemia through single-cell sequencing, molecular docking, network pharmacology, and in vitro experiments. Yan Zhang, et al. Discov Oncol. 2026 Dec;17(NA). PMC13086997, F6

PPI network analysis and identification of central targets of ginseng against AML-associated cells. A Identification of hub genes by intersecting results from MCC, MNC, and Degree algorithms; B The “Drug-Pathway-Common Gene-Disease” network. The red triangle represents ginseng, the blue hexagons denote pathways, the yellow rectangles indicate genes, and the orange diamond represents AML; C AGE-RAGE signaling pathway. The core targets of ginseng and AML are highlighted in blue; D NF-κB signaling pathway. The core targets of ginseng and AML are highlighted in blue

Text mining of the figure suggests these Homo sapiens genes: MCC, STAT1, PLAU, TNFAIP3, F3, CXCL8, MAK, HBB, ATM, LAT, BLNK, CYLD, EDAR, TRAF6, TLR4, TNF, NGF, CD4, LTA, LTB
